Microwave Radiation and the Brain: Mechanisms, Current Status, and Future Prospects
Microwave Radiation and the Brain: Mechanisms, Current Status, and Future Prospects. Sohail Mumtaz, et al. Int J Mol Sci. 2022 Aug;23(16):9288. PMC9409438, F7

Graphical representation of cellular mechanisms underlying nonthermal plasma in a brain tumor to inhibit its growth and increase cell apoptosis. The PI3K signaling pathway promoting cell survival and growth is involved in the apoptosis of the central nervous system. AKT or PKB is a primary protein effector downstream of the PI3K signaling pathway. ERK plays an important role in the growth mechanism by regulating the PI3K/AKT pathway. ROS produced by nonthermal plasma are also involved in the pathophysiological process of apoptosis in brain tumors. The effect of p53 on caspase regulation depends on the mitochondrial mechanism. Thus, Bax stimulates the release of cytochrome c and activation of caspase signaling, thereby increasing cell apoptosis and cell death.
